# 5'-nucleotidase yjjG (yjjG, b4374, UniProt P0A8Y1); also called Nucleoside 5'-monophosphate phosphohydrolase

Organism: Escherichia coli K-12 MG1655
EC: 3.1.3.5
Location: Cytoplasm (Potential)
General function: Involved in catalytic activity
Specific function: Nucleotidase that shows high phosphatase activity toward three nucleoside 5'-monophosphates, UMP, dUMP, and dTMP, and very low activity against TDP, IMP, UDP, GMP, dGMP, AMP, dAMP, and 6- phosphogluconate. Is strictly specific to substrates with 5'- phosphates and shows no activity against nucleoside 2'- or 3'- monophosphates. Might be involved in the pyrimidine nucleotide substrate cycles

## Reactions
5'-Ribonucleotide + Water <=> Ribonucleoside + Phosphate
a ribonucleoside monophosphate + Water => a ribonucleoside + Phosphate

## Metabolites
2'-Deoxyguanosine 5'-monophosphate; 5-Thymidylic acid; Adenosine; Adenosine monophosphate; Cytidine; Cytidine monophosphate; dCMP; Deoxyadenosine; Deoxyadenosine monophosphate; Deoxycytidine; Deoxyguanosine; Deoxyuridine; dUMP; Guanosine; Guanosine monophosphate; Inorganic phosphate; Inosine; Inosinic acid; Nicotinamide riboside; Nicotinamide ribotide; NMN; Phosphate; Thymidine; Uridine; Uridine 5'-monophosphate; Water; Xanthosine; Xanthylic acid

## Gene Ontology
Function: catalytic activity; hydrolase activity; hydrolase activity, acting on ester bonds; phosphatase activity; phosphoglycolate phosphatase activity; phosphoric ester hydrolase activity
Process: metabolic process

## References
PMID 9278503, PMID 7610040, PMID 16738553, PMID 15489502